# P-selectin (gene SELP, UniProt P42201, BMDBP01890)

Organism: Bos taurus
Type: enzyme
Specific function: Ca(2+)-dependent receptor for myeloid cells that binds to carbohydrates on neutrophils and monocytes (PubMed:7683458). Mediates the interaction of activated endothelial cells or platelets with leukocytes. The ligand recognized is sialyl-Lewis X. Mediates rapid rolling of leukocyte rolling over vascular surfaces during the initial steps in inflammation through interaction with SELPLG (By similarity).

## Associated metabolites
Sialyl-Lewis X; Lewis X trisaccharide